Glutathione
Cairina moschata, Comparative Toxicogenomics Database, MeSH D005978

Effects on cell and tissue processes:
- bisabolol inhibits the reaction [[[Cadmium Chloride results in increased abundance of Cadmium] which results in increased detection of oxidative stress] which results in decreased abundance of Glutathione], in Liver (PMID 36419731)
- [[Cadmium Chloride results in increased abundance of Cadmium] which results in increased detection of oxidative stress] which results in decreased abundance of Glutathione, in Liver (PMID 36419731)
